Quinoxaline-2-carboxylic acid (cpd19888) in ModelSEED biochemistry

formula C9H5N2O2, charge -1, mass 174.0; SMILES O=C([O-])c1cnc2ccccc2n1; InChIKey UPUZGXILYFKSGE-UHFFFAOYSA-M

Synonyms: quinoxaline-2-carboxylate

KEGG C18624; MetaCyc CPD-18534

Formed in:
- PPi + quinoxaline-2-carboxyl adenylate => ATP + H+ + Quinoxaline-2-carboxylic acid (rxn44132)
- Acceptor + 3,4-dihydroquinoxaline-2-carboxylate <=> Quinoxaline-2-carboxylic acid + Donor-H2 (rxn46419)